glutarate dioxygenase
Rhea reaction RHEA:13821

Enzyme classification: EC 1.14.11.64, glutarate dioxygenase
Equation: glutarate + 2-oxoglutarate + O2 = (S)-2-hydroxyglutarate + succinate + CO2
Left side:
- glutarate [glutarate(2−)]: CHEBI:30921; formula C5H6O4, charge -2; SMILES O=C([O-])CCCC(=O)[O-]
- 2-oxoglutarate [2-oxoglutarate(2−)]: CHEBI:16810; formula C5H4O5, charge -2; SMILES O=C([O-])CCC(=O)C(=O)[O-]
- O2 [dioxygen]: CHEBI:15379; formula O2, charge 0; SMILES O=O
Right side:
- (S)-2-hydroxyglutarate [(S)-2-hydroxyglutarate(2−)]: CHEBI:16782; formula C5H6O5, charge -2; SMILES O=C([O-])CC[C@H](O)C(=O)[O-]
- succinate [succinate(2−)]: CHEBI:30031; formula C4H4O4, charge -2; SMILES O=C([O-])CCC(=O)[O-]
- CO2 [carbon dioxide]: CHEBI:16526; formula CO2, charge 0; SMILES O=C=O
Reaction SMILES (left to right): O=C([O-])CCCC(=O)[O-].O=C([O-])CCC(=O)C(=O)[O-].O=O>>O=C([O-])CC[C@H](O)C(=O)[O-].O=C([O-])CCC(=O)[O-].O=C=O
Status: approved, chemically balanced.
Gene Ontology function: GO:0106343 glutarate dioxygenase activity
Cross-references: EcoCyc RXN0-7316; MetaCyc RXN0-7316; KEGG R12216

Enzymes curated in Swiss-Prot (35 proteins, 35 organisms):
- Escherichia coli (strain K12): glaH, Glutarate 2-hydroxylase (P76621; physiological direction left-to-right; experimental; PMID:30498244)
- Pseudomonas putida (strain ATCC 47054 / DSM 6125 / CFBP 8728 / NCIMB 11950 / KT2440): glaH, Glutarate 2-hydroxylase (Q88IU0; physiological direction left-to-right; experimental; PMID:31064836)
- Citrobacter koseri (strain ATCC BAA-895 / CDC 4225-83 / SGSC4696): glaH, Glutarate 2-hydroxylase (A8ANL5; physiological direction left-to-right; by sequence model)
- Escherichia coli (strain 55989 / EAEC): glaH, Glutarate 2-hydroxylase (B7LDM7; physiological direction left-to-right; by sequence model)
- Escherichia coli (strain ATCC 8739 / DSM 1576 / NBRC 3972 / NCIMB 8545 / WDCM 00012 / Crooks): glaH, Glutarate 2-hydroxylase (B1IVJ9; physiological direction left-to-right; by sequence model)
- Escherichia coli (strain K12 / DH10B): glaH, Glutarate 2-hydroxylase (B1XBW5; physiological direction left-to-right; by sequence model)
- Escherichia coli (strain K12 / MC4100 / BW2952): glaH, Glutarate 2-hydroxylase (C4ZYR1; physiological direction left-to-right; by sequence model)
- Escherichia coli (strain SMS-3-5 / SECEC): glaH, Glutarate 2-hydroxylase (B1LPD2; physiological direction left-to-right; by sequence model)
- Escherichia coli (strain UTI89 / UPEC): glaH, Glutarate 2-hydroxylase (Q1R844; physiological direction left-to-right; by sequence model)
- Escherichia coli O127:H6 (strain E2348/69 / EPEC): glaH, Glutarate 2-hydroxylase (B7UH78; physiological direction left-to-right; by sequence model)
- Escherichia coli O139:H28 (strain E24377A / ETEC): glaH, Glutarate 2-hydroxylase (A7ZQ90; physiological direction left-to-right; by sequence model)
- Escherichia coli O157:H7: glaH, Glutarate 2-hydroxylase (Q8X954; physiological direction left-to-right; by sequence model)
- Escherichia coli O157:H7 (strain EC4115 / EHEC): glaH, Glutarate 2-hydroxylase (B5Z271; physiological direction left-to-right; by sequence model)
- Escherichia coli O17:K52:H18 (strain UMN026 / ExPEC): glaH, Glutarate 2-hydroxylase (B7N6P3; physiological direction left-to-right; by sequence model)
- Escherichia coli O1:K1 / APEC: glaH, Glutarate 2-hydroxylase (A1AEK4; physiological direction left-to-right; by sequence model)
- Escherichia coli O45:K1 (strain S88 / ExPEC): glaH, Glutarate 2-hydroxylase (B7MJS0; physiological direction left-to-right; by sequence model)
- Escherichia coli O6:H1 (strain CFT073 / ATCC 700928 / UPEC): glaH, Glutarate 2-hydroxylase (Q8FES6; physiological direction left-to-right; by sequence model)
- Escherichia coli O6:K15:H31 (strain 536 / UPEC): glaH, Glutarate 2-hydroxylase (Q0TEL8; physiological direction left-to-right; by sequence model)
- Escherichia coli O7:K1 (strain IAI39 / ExPEC): glaH, Glutarate 2-hydroxylase (B7NSE0; physiological direction left-to-right; by sequence model)
- Escherichia coli O8 (strain IAI1): glaH, Glutarate 2-hydroxylase (B7M9A2; physiological direction left-to-right; by sequence model)
- Escherichia coli O81 (strain ED1a): glaH, Glutarate 2-hydroxylase (B7MYW1; physiological direction left-to-right; by sequence model)
- Escherichia coli O9:H4 (strain HS): glaH, Glutarate 2-hydroxylase (A8A3E0; physiological direction left-to-right; by sequence model)
- Escherichia fergusonii (strain ATCC 35469 / DSM 13698 / CCUG 18766 / IAM 14443 / JCM 21226 / LMG 7866 / NBRC 102419 / NCTC 12128 / CDC 0568-73): glaH, Glutarate 2-hydroxylase (B7LT11; physiological direction left-to-right; by sequence model)
- Klebsiella variicola (strain 342) (Klebsiella pneumoniae): glaH, Glutarate 2-hydroxylase (B5Y1D2; physiological direction left-to-right; by sequence model)
- Pseudomonas putida (strain ATCC 700007 / DSM 6899 / JCM 31910 / BCRC 17059 / LMG 24140 / F1): glaH, Glutarate 2-hydroxylase (A5W454; physiological direction left-to-right; by sequence model)
- Pseudomonas putida (strain GB-1): glaH, Glutarate 2-hydroxylase (B0KUT6; physiological direction left-to-right; by sequence model)
- Salmonella newport (strain SL254): glaH, Glutarate 2-hydroxylase (B4T361; physiological direction left-to-right; by sequence model)
- Salmonella paratyphi A (strain AKU_12601): glaH, Glutarate 2-hydroxylase (B5BEK3; physiological direction left-to-right; by sequence model)
- Salmonella paratyphi A (strain ATCC 9150 / SARB42): glaH, Glutarate 2-hydroxylase (Q5PEY3; physiological direction left-to-right; by sequence model)
- Salmonella paratyphi B (strain ATCC BAA-1250 / SPB7): glaH, Glutarate 2-hydroxylase (A9N078; physiological direction left-to-right; by sequence model)
- Salmonella typhi: glaH, Glutarate 2-hydroxylase (Q8Z4G0; physiological direction left-to-right; by sequence model)
- Salmonella typhimurium (strain LT2 / SGSC1412 / ATCC 700720): glaH, Glutarate 2-hydroxylase (P0CL02; physiological direction left-to-right; by sequence model)
- Salmonella typhimurium (strain SL1344): glaH, Glutarate 2-hydroxylase (E1WA38; physiological direction left-to-right; by sequence model)
- Shigella boydii serotype 18 (strain CDC 3083-94 / BS512): glaH, Glutarate 2-hydroxylase (B2U084; physiological direction left-to-right; by sequence model)
- Shigella flexneri: glaH, Glutarate 2-hydroxylase (Q83K04; physiological direction left-to-right; by sequence model)

Literature: PMID:29844506, PMID:30498244
